# Trk system potassium uptake protein trkA (trkA, PA0016); also called K(+)-uptake protein trkA

Organism: Pseudomonas aeruginosa PAO1
Location: Cell inner membrane; Peripheral membrane protein; Cytoplasmic side.
General function: Involved in cation transmembrane transporter activity
Specific function: Part of the constitutive potassium transport systems trkG and trkH. May regulate the transport activity of trkG and trkH systems. Binds to NAD+ and NADH

## Metabolites
Hydrogen ion; Potassium

## Gene Ontology
Function: binding; catalytic activity; cation transmembrane transporter activity; ion transmembrane transporter activity; substrate-specific transmembrane transporter activity; transmembrane transporter activity; transporter activity
Process: cation transport; establishment of localization; ion transport; metabolic process; monovalent inorganic cation transport; potassium ion transport; transport